A mathematical model

Component membrane
  values: V = -60 millivolt, C = 10 picofarad
  d(V)/dtime = (-(I_Ca + I_K + I_SK + I_DA)) / C
Component I_K
  values: gK = 4 nanosiemens
  I_K = gK * n * (V - VK)
Component n
  values: n = 0.1, lambda = 0.7, tau_n = 30 millisecond, vn = -5 millivolt, sn = 10 millivolt
  d(n)/dtime = lambda * (n_infinity - n) / tau_n
  n_infinity = 1 / (1 + exp((vn - V) / sn))
Component I_Ca
  values: gCa = 2 nanosiemens
  I_Ca = gCa * m_infinity * (V - VCa)
Component m
  values: vm = -20 millivolt, sm = 12 millivolt
  m_infinity = 1 / (1 + exp((vm - V) / sm))
Component I_SK
  values: gSK = 1.7 nanosiemens, ks = 0.5 micromolar
  I_SK = gSK * s_infinity * (V - VK)
  s_infinity = Ca^2 / (Ca^2 + ks^2)
Component I_DA
  values: gBK = 0.2 nanosiemens
  I_DA = I_BK
  I_BK = gBK * f_infinity * (V - VK)
Component f
  values: vf = -20 millivolt, sf = 5.6 millivolt
  f_infinity = 1 / (1 + exp((vf - V) / sf))
Component h
  values: h = 0.1, tau_h = 20 millisecond, vh = -60 millivolt, sh = 5 millivolt
  d(h)/dtime = (h_infinity - h) / tau_h
  h_infinity = 1 / (1 + exp((V - vh) / sh))
Component Ca
  values: Ca = 0.1 micromolar, fc = 0.01, alpha = 0.0015 micromolar femtocoulomb, kc = 0.16 first order rate constant
  d(Ca)/dtime = (-fc) * (alpha * I_Ca + kc * Ca)
Component PRL
  values: kPRL = 1 micromolar 4
  PRL = kPRL * Ca^4
Component model_parameters
  values: VK = -75 millivolt, VCa = 50 millivolt

This is Low dose of dopamine may stimulate prolactin secretion by increasing fast potassium currents (CellML model, repository ModelEngineering/ExplorerSB).

Publication: PMID 17058022

The authors highlight that the original code they wrote for this model can be downloaded here. This particular CellML version of the model has the A-type potassium current switched off. For the alternative model which has the A-type current switched on and the BK-type potassium current switched off (gBK=0.2). This CellML model runs in PCEnv and COR to replicate the published results (figure 2B). Please note that the model needs to be run for at least 3000ms to allow the model to reach stability.
ABSTRACT: Dopamine (DA) released from the hypothalamus tonically inhibits pituitary lactotrophs. DA (at micromolar concentration) opens potassium channels, hyperpolarizing the lactotrophs and thus preventing the calcium influx that triggers prolactin hormone release. Surprisingly, at concentrations ~1000 lower, DA can stimulate prolactin secretion. Here, we investigated whether an increase in a K+ current could mediate this stimulatory effect. We considered the fast K+ currents flowing through large-conductance BK channels and through A-type channels. We developed a minimal lactotroph model to investigate the effects of these two currents. Both I BK and I A could transform the electrical pattern of activity from spiking to bursting, but through distinct mechanisms. I BK always increased the intracellular Ca2+ concentration, while I A could either increase or decrease it. Thus, the stimulatory effects of DA could be mediated by a fast K+ conductance which converts tonically spiking cells to bursters. In addition, the study illustrates that a heterogeneous distribution of fast K+ conductances could cause heterogeneous lactotroph firing patterns.
The original paper reference is cited below:
Low dose of dopamine may stimulate prolactin secretion by increasing fast potassium currents, Joel Tabak, Natalia Toporikova, Marc E. Freeman, and Richard Bertram, 2007, Journal of Computational Neuroscience , 22, 211-222. PubMed ID: 17058022